Reaction catalysed:
- Release of an N-terminal dipeptide, Xaa-Yaa-|-Zaa-, from a polypeptide, preferentially when Yaa is Pro, provided Zaa is neither Pro nor hydroxyproline

Swiss-Prot proteins (78 in 61 organisms):
- Ajellomyces capsulatus (strain G186AR / H82 / ATCC MYA-2454 / RMSCC 2432) (Darling's disease fungus) (Histoplasma capsulatum): DAPB (C0NUQ8)
- Ajellomyces capsulatus (strain H143) (Darling's disease fungus) (Histoplasma capsulatum): DAPB (C6HRC7)
- Ajellomyces capsulatus (strain H88) (Darling's disease fungus) (Histoplasma capsulatum): DAPB (F0U7H7)
- Ajellomyces dermatitidis (strain ER-3 / ATCC MYA-2586) (Blastomyces dermatitidis): DAPB (C5GVF3)
- Apis mellifera (Honeybee): B2D0J4
- Arthroderma otae (strain ATCC MYA-4605 / CBS 113480) (Microsporum canis): DAPB (C5FYZ3), DPP4 (C5FJE3)
- Aspergillus clavatus (strain ATCC 1007 / CBS 513.65 / DSM 816 / NCTC 3887 / NRRL 1 / QM 1276 / 107): dapB (A1CJQ1), dpp4 (A1CHP1)
- Aspergillus fischeri (strain ATCC 1020 / DSM 3700 / CBS 544.65 / FGSC A1164 / JCM 1740 / NRRL 181 / WB 181) (Neosartorya fischeri): dapB (A1D7R6), dpp4 (A1CX29)
- Aspergillus flavus (strain ATCC 200026 / FGSC A1120 / IAM 13836 / NRRL 3357 / JCM 12722 / SRRC 167): dapB (B8N076), dpp4 (B8N970)
- Aspergillus fumigatus (strain ATCC MYA-4609 / CBS 101355 / FGSC A1100 / Af293) (Neosartorya fumigata): dapB (Q4WX13), dpp4 (Q4WPH9)
- Aspergillus fumigatus (strain CBS 144.89 / FGSC A1163 / CEA10) (Neosartorya fumigata): dapB (B0XYK8), dpp4 (B0Y6C5)
- Aspergillus nidulans (strain FGSC A4 / ATCC 38163 / CBS 112.46 / NRRL 194 / M139) (Emericella nidulans): dapB (Q5B934), dpp4 (Q5AZ42)
- Aspergillus niger: dapB (Q96VT7)
- Aspergillus niger (strain ATCC MYA-4892 / CBS 513.88 / FGSC A1513): dapB (A2QEK7)
- Aspergillus oryzae (strain ATCC 42149 / RIB 40) (Yellow koji mold): dapB (Q2UPW4), dpp4 (Q2UH35)
- Aspergillus terreus (strain NIH 2624 / FGSC A1156): dapB (Q0CXB1)
- Blastomyces gilchristii (strain SLH14081) (Blastomyces dermatitidis): DAPB (C5JC30)
- Bos taurus (Bovine): DPP4 (P81425), FAP (A5D7B7)
- Botrytis cinerea (strain B05.10) (Noble rot fungus) (Botryotinia fuckeliana): dapB (A6SL49)
- Chaetomium globosum (strain ATCC 6205 / CBS 148.51 / DSM 1962 / NBRC 6347 / NRRL 1970) (Soil fungus): DAPB (Q2HF90)
- Coccidioides posadasii (strain C735) (Valley fever fungus): DAPB (C5P334)
- Coccidioides posadasii (strain RMSCC 757 / Silveira) (Valley fever fungus): DAPB (E9CUF4)
- Colletotrichum graminicola (strain M1.001 / M2 / FGSC 10212) (Maize anthracnose fungus) (Glomerella graminicola): DAPB (E3QKD2)
- Danio rerio (Zebrafish) (Brachydanio rerio): dpp9 (A0A2R8QP51)
- Felis catus (Cat) (Felis silvestris catus): DPP4 (Q9N2I7)
- Fusarium vanettenii (strain ATCC MYA-4622 / CBS 123669 / FGSC 9596 / NRRL 45880 / 77-13-4) (Fusarium solani subsp. pisi): DAPB (C7YYG9)
- Grosmannia clavigera (strain kw1407 / UAMH 11150) (Blue stain fungus) (Graphiocladiella clavigera): DAPB (F0XS04)
- Histoplasma mississippiense (Darling's disease fungus): DAPB (A6RBI0)
- Homo sapiens (Human): DPP4 (P27487), DPP8 (Q6V1X1), DPP9 (Q86TI2), FAP (Q12884)
- Metarhizium acridum (strain CQMa 102): DAPB (E9ED72)
- Metarhizium robertsii (strain ARSEF 23 / ATCC MYA-3075) (Metarhizium anisopliae (strain ARSEF 23)): DAPB (E9ETL5)
- Microsporum canis (Arthroderma otae): DPP4 (A0S5V9)
- Mus musculus (Mouse): Dpp4 (P28843), Dpp8 (Q80YA7), Dpp9 (Q8BVG4), Fap (P97321)
- Nannizzia gypsea (strain ATCC MYA-4604 / CBS 118893) (Arthroderma gypseum): DAPB (E4UYL6)
- Neurospora crassa (strain ATCC 24698 / 74-OR23-1A / CBS 708.71 / DSM 1257 / FGSC 987): dapB (Q7SHU8)
- Paracoccidioides brasiliensis (strain Pb03): DAPB (C0S7H1)
- Paracoccidioides brasiliensis (strain Pb18): DAPB (C1FZL3)
- Paracoccidioides lutzii (strain ATCC MYA-826 / Pb01) (Paracoccidioides brasiliensis): DAPB (C1GT79)
- Parastagonospora nodorum (strain SN15 / ATCC MYA-4574 / FGSC 10173) (Glume blotch fungus) (Phaeosphaeria nodorum): DAPB (Q0UVK7)
- Penicillium rubens (strain ATCC 28089 / DSM 1075 / NRRL 1951 / Wisconsin 54-1255) (Penicillium chrysogenum): dapB (B6HFS8)
- Podospora anserina (strain S / ATCC MYA-4624 / DSM 980 / FGSC 10383) (Pleurage anserina): DAPB (B2A951)
- Pseudoxanthomonas mexicana: dap4 (Q6F3I7)
- Pyrenophora teres f. teres (strain 0-1) (Barley net blotch fungus) (Drechslera teres f. teres): dapB (E3S9K3)
- Pyrenophora tritici-repentis (strain Pt-1C-BFP) (Wheat tan spot fungus) (Drechslera tritici-repentis): dapB (B2WC36)
- Pyricularia oryzae (strain 70-15 / ATCC MYA-4617 / FGSC 8958) (Rice blast fungus) (Magnaporthe oryzae): DAPB (A4QYQ5)
- Rattus norvegicus (Rat): Dpp4 (P14740)
- Sclerotinia sclerotiorum (strain ATCC 18683 / 1980 / Ss-1) (White mold) (Whetzelinia sclerotiorum): dapB (A7EQZ1)
- Sordaria macrospora (strain ATCC MYA-333 / DSM 997 / K(L3346) / K-hell): DAPB (D1Z9B4)
- Sus scrofa (Pig): DPP4 (P22411)
- Talaromyces marneffei (strain ATCC 18224 / CBS 334.59 / QM 7333) (Penicillium marneffei): dapB (B6QVW4)
- Talaromyces stipitatus (strain ATCC 10500 / CBS 375.48 / QM 6759 / NRRL 1006) (Penicillium stipitatum): dapB (B8MTH6)
- Trichophyton equinum (Horse ringworm fungus): DPP4 (A7UKV8)
- Trichophyton mentagrophytes (strain ATCC MYA-4681 / CBS 112371) (Arthroderma benhamiae): DAPB (D4AQT0), DPP4 (D4APE2)
- Trichophyton rubrum (Athlete's foot fungus) (Epidermophyton rubrum): DPP4 (Q5J6J3)
- Trichophyton tonsurans (Scalp ringworm fungus): DPP4 (B6V868)
- Trichophyton verrucosum (strain HKI 0517): DAPB (D4DCG0), DPP4 (D4CZ59)
- Tuber melanosporum (strain Mel28) (Perigord black truffle): DAPB (D5GM60)
- Uncinocarpus reesii (strain UAMH 1704) (Gymnoascus siglerae): DAPB (C4JHY5)
- Verticillium alfalfae (strain VaMs.102 / ATCC MYA-4576 / FGSC 10136) (Verticillium wilt of alfalfa) (Verticillium albo-atrum): DAPB (C9SJ15)
- Vespa velutina (Asian yellow-legged hornet): P0DRB8
- Vespula vulgaris (Yellow jacket) (Wasp): B1A4F7

This is EC 3.4.14.5, dipeptidyl-peptidase IV.
Other names: dipeptidyl aminopeptidase IV; DPP IV; Gly-Pro naphthylamidase; post-proline dipeptidyl aminopeptidase IV; Xaa-Pro-dipeptidylaminopeptidase
Class: Hydrolases (EC 3.-.-.-) > Acting on peptide bonds (peptidases) (EC 3.4.-.-) > Dipeptidyl-peptidases and tripeptidyl-peptidases (EC 3.4.14.-)
Comments:
- A membrane-bound serine-type peptidase in mammals.
- EC 3.4.14.11 catalyzes a similar reaction.
- Belongs to peptidase family S9B.
